Curated chemical-gene interactions, Comparative Toxicogenomics Database
Organism: Homo sapiens

The compound results in increased expression of mRNA:
- DDIT3, MT1G (PMID 32870474)
- HMOX1, NQO1 (PMID 35395341)

The compound results in decreased activity of protein:
- DIO1 (PMID 29228274)
- GSTP1 (PMID 8678907)
- PARK7 (PMID 36842454)

The compound results in increased secretion of protein:
- IL1B, TNF (PMID 35395341)

The compound results in decreased expression of protein:
- CYP2C19 (PMID 32194361)

The compound binds to protein:
- ESR1 (PMID 15253041)

The compound affects the expression of mRNA:
- PDK4 (PMID 32870474)

Interactions in context:
- [Omite co-treated with Diphenylamine co-treated with phosalone co-treated with the compound co-treated with N-dichlorofluoromethylthio-N',N'-dimethyl-N-p-tolylsulfamide] results in increased expression of CYP3A4 mRNA (PMID 25028461)
- hexylglutathione inhibits the reaction [the compound results in decreased activity of GSTP1 protein] (PMID 8678907)
- [Omite co-treated with Diphenylamine co-treated with phosalone co-treated with the compound co-treated with N-dichlorofluoromethylthio-N',N'-dimethyl-N-p-tolylsulfamide] results in increased activity of NR1I2 protein (PMID 25028461)
- the compound promotes the reaction [[4-(5-benzo(1,3)dioxol-5-yl-4-pyridin-2-yl-1H-imidazol-2-yl)benzamide co-treated with LDN 193189] results in increased expression of OTX2 mRNA] (PMID 32949729)
- TSC22D1 gene SNP affects the susceptibility to the compound (PMID 25622337)

Effects on cell and tissue processes:
- the compound affects ATP metabolic process, in Induced Pluripotent Stem Cells (PMID 32949729)
- the compound affects ATP metabolic process, in Neural Stem Cells (PMID 32949729)
- [the compound affects ATP metabolic process] which results in decreased abundance of Adenosine Triphosphate, in Induced Pluripotent Stem Cells (PMID 32949729)
- [the compound affects ATP metabolic process] which results in decreased abundance of Adenosine Triphosphate, in Neural Stem Cells (PMID 32949729)
- the compound results in decreased cellular metabolic process, in Neurons, Cell Line, Tumor (PMID 32870474)
- the compound results in increased cellular response to DNA damage stimulus, in HCT116 Cells (PMID 19591892)
- the compound results in increased negative regulation of cell population proliferation, in Induced Pluripotent Stem Cells (PMID 32949729)
- the compound results in increased negative regulation of cell population proliferation, in Neural Stem Cells (PMID 32949729)
- the compound results in increased negative regulation of reactive oxygen species biosynthetic process, in Macrophages (PMID 35395341)

Compound: Captan (MeSH D002215)
